Organism: Homo sapiens
Source: PhosphoSitePlus regulatory sites

Modified sites with a known effect (5):
- S556 phosphorylation: QQPRVLLsPSIPSVG | process: carcinogenesis, induced; cell growth, induced | PMID 38001686
- S698 phosphorylation: ERIPRPLsPTKLLPF | process: carcinogenesis, induced; cell growth, induced | PMID 38001686
- S827 phosphorylation: NSDMPAPsPGLDYEP | function: intracellular localization | process: apoptosis, induced; transcription, induced | note: necessary for Ras-induced translocation to the cytosol and nucleus, p53 mediated transcription and pro-apoptotic activity | PMID 24312625
- Y869 phosphorylation: YLEEYPPyPPPPYPS | function: protein degradation; molecular association, regulation; intracellular localization; phosphorylation | process: transcription, induced | protein binding: 53BP2 (induced) | note: promotes the dephosphorylation of YAP | PMID 25360797
- Y874 phosphorylation: PPYPPPPyPSGEPEG | function: protein degradation; molecular association, regulation; intracellular localization; phosphorylation | process: transcription, induced | protein binding: 53BP2 (induced) | note: promotes the dephosphorylation of YAP | PMID 25360797

Protein: TP53BP2 (tumor protein p53 binding protein 2)
Protein type: Transcription, coactivator/corepressor
UniProt: Q13625
